Reactions and enzymes of one metabolic pathway
1. an aromatic alcohol + NAD+ = an aromatic aldehyde + NADH + H+
   enzyme: alcohol dehydrogenase (EC 1.1.1.1) [Homo sapiens ADH1A, ADH1B, ADH1C, ADH6, ADH7, ADH5; Mus musculus Adh1, Adh7, Adh5; Saccharomyces cerevisiae S288C ADH1, ADH2, ADH3, ADH4, ADH5, SFA1; Escherichia coli K-12 yiaY, adhE, adhP, eutG, frmA; Arabidopsis thaliana ADH1, At1g22430, At1g22440, At1g32780, At1g64710, At4g22110, At5g24760, At5g42250, ADH2]; carbonyl reductase (NADPH) (EC 1.1.1.184) [Homo sapiens CBR1, CBR3, DHRS4; Mus musculus Cbr1, Cbr2, Cbr3, Dhrs4]; alcohol dehydrogenase (NADP+) (EC 1.1.1.2) [Homo sapiens AKR1A1, AKR7A3; Mus musculus Akr1a1; Saccharomyces cerevisiae S288C ADH6, ADH7, YPR1; Escherichia coli K-12 ahr, dkgA, dkgB, gpr, yahK, yeaE, yqhD]; aldose reductase (EC 1.1.1.21) [Homo sapiens AKR1B1; Mus musculus Akr1b7, Akr1b8, Akr1b1; Saccharomyces cerevisiae S288C GRE3]; cyclohexanol dehydrogenase (EC 1.1.1.245); 3-methylbutanal reductase (EC 1.1.1.265) [Saccharomyces cerevisiae S288C GRE2]; geraniol dehydrogenase (NAD+) (EC 1.1.1.347); D-xylose reductase (NADPH) (EC 1.1.1.431) [Saccharomyces cerevisiae S288C GRE3]; glycerol dehydrogenase (EC 1.1.1.6) [Escherichia coli K-12 gldA]; alcohol dehydrogenase [NAD(P)+] (EC 1.1.1.71) [Homo sapiens CBR1; Mus musculus Cbr1]; octanol dehydrogenase (EC 1.1.1.73); aryl-alcohol dehydrogenase (EC 1.1.1.90) [Homo sapiens ADH1B, ADH1C]; (S)-limonene 6-monooxygenase (EC 1.14.14.51) [Homo sapiens CYP2C9, CYP2C19]; aldehyde dehydrogenase [NAD(P)+] (EC 1.2.1.5) [Homo sapiens ALDH3A1, ALDH3B1; Mus musculus Aldh3a1, Aldh3b1; Saccharomyces cerevisiae S288C ALD4]
   note: general reaction; This is a specific instance of the generic reaction with EC 1.1.1.90 .; natural substrates
   ids: KEGG R01487,R01763; MetaCyc ARYL-ALCOHOL-DEHYDROGENASE-RXN,BENZYL-ALC-DEHYDROGENASE-RXN; SABIO-RK 1862; BRENDA BR36722,BS165076_WOP
2. UDP-glucose + salicyl alcohol = UDP + salicin
   enzyme: salicyl-alcohol beta-D-glucosyltransferase (EC 2.4.1.172); hydroquinone glucosyltransferase (EC 2.4.1.218) [Arabidopsis thaliana UGT72B1]
   note: natural substrates
   ids: KEGG R03558; MetaCyc SALICYL-ALCOHOL-GLUCOSYLTRANSFERASE-RXN; BRENDA BR44176
3. salicylaldehyde + reduced two electron carrier = salicyl alcohol + oxidized electron carrier
   enzyme:  (EC 1)
   note: natural substrates, generic
   ids: MetaCyc RXN-12254
4. benzyl alcohol = salicyl alcohol
   enzyme: no enzyme assigned
   note: natural substrates
   ids: MetaCyc RXN-12256
5. benzaldehyde = salicylaldehyde
   enzyme: no enzyme assigned
   note: natural substrates
   ids: MetaCyc RXN-12261
6. an aromatic aldehyde + NAD+ + H2O = an aromatic acid + NADH + H+
   enzyme: aminobutyraldehyde dehydrogenase (EC 1.2.1.19) [Homo sapiens ALDH1A1, ALDH9A1, ALDH2; Mus musculus Aldh1a1, Aldh9a1, Aldh2; Escherichia coli K-12 patD, puuC; Arabidopsis thaliana ALDH10A8, ALDH10A9]; succinate-semialdehyde dehydrogenase (NAD+) (EC 1.2.1.24) [Homo sapiens ALDH2, ALDH5A1; Mus musculus Aldh2, Aldh5a1; Escherichia coli K-12 puuC; Arabidopsis thaliana ALDH5F1]; benzaldehyde dehydrogenase (NAD+) (EC 1.2.1.28) [Homo sapiens ALDH1A1, ALDH1B1, ALDH3A1, ALDH3B1; Mus musculus Aldh1a1, Aldh1b1, Aldh3a1, Aldh3b1; Bacillus subtilis subsp. subtilis str. 168 yfmT]; aryl-aldehyde dehydrogenase (EC 1.2.1.29); aldehyde dehydrogenase (NAD+) (EC 1.2.1.3) [Homo sapiens ALDH1A1, ALDH1B1, ALDH3A2, ALDH3B2, ALDH7A1, ALDH9A1, ALDH2; Mus musculus Aldh1a1, Aldh1a7, Aldh1b1, Aldh3a2, Aldh3b2, Aldh3b3, Aldh7a1, Aldh9a1, Aldh2; Saccharomyces cerevisiae S288C ALD2, ALD3, HFD1; Arabidopsis thaliana ALDH22A1, ALDH2B4, ALDH2B7, ALDH2C4, ALDH3F1, ALDH3H1, ALDH3I1, ALDH7B4; Bacillus subtilis subsp. subtilis str. 168 ywdH, aldX, dhaS, aldY]; L-aminoadipate-semialdehyde dehydrogenase (EC 1.2.1.31) [Homo sapiens ALDH7A1; Mus musculus Aldh7a1; Saccharomyces cerevisiae S288C LYS2]; retinal dehydrogenase (EC 1.2.1.36) [Homo sapiens ALDH1A1, ALDH1A2, ALDH1A3, ALDH1B1, ALDH2; Mus musculus Aldh1a1, Aldh1a2, Aldh1a3, Aldh1b1, Aldh2]; long-chain-aldehyde dehydrogenase (EC 1.2.1.48) [Homo sapiens ALDH3B1, ALDH3B2; Mus musculus Aldh3b1, Aldh3b2]; aldehyde dehydrogenase [NAD(P)+] (EC 1.2.1.5) [Homo sapiens ALDH3A1, ALDH3B1; Mus musculus Aldh3a1, Aldh3b1; Saccharomyces cerevisiae S288C ALD4]; 4-hydroxybenzaldehyde dehydrogenase (NAD+) (EC 1.2.1.64) [Saccharomyces cerevisiae S288C HFD1]; salicylaldehyde dehydrogenase (EC 1.2.1.65); vanillin dehydrogenase (EC 1.2.1.67) [Bacillus subtilis subsp. subtilis str. 168 yfmT]; fluoroacetaldehyde dehydrogenase (EC 1.2.1.69); aldehyde ferredoxin oxidoreductase (EC 1.2.7.5); alcohol dehydrogenase (EC 1.1.1.1) [Homo sapiens ADH1A, ADH1B, ADH1C, ADH6, ADH7, ADH5; Mus musculus Adh1, Adh7, Adh5; Saccharomyces cerevisiae S288C ADH1, ADH2, ADH3, ADH4, ADH5, SFA1; Escherichia coli K-12 yiaY, adhE, adhP, eutG, frmA; Arabidopsis thaliana ADH1, At1g22430, At1g22440, At1g32780, At1g64710, At4g22110, At5g24760, At5g42250, ADH2]
   note: general reaction; natural substrates
   ids: KEGG R01419,R01486; MetaCyc ARYL-ALDEHYDE-DEHYDROGENASE-RXN,BENZALDEHYDE-DEHYDROGENASE-NAD+-RXN; SABIO-RK 1606; BRENDA BR29397,BR36777
Gene names in square brackets are Swiss-Prot proteins with that EC number.

Pathway: salicin biosynthesis (MetaCyc pathway; reactions matched in BKMS-react)